FERM-binding partners of Crumbs3
The Crumbs3 Polarity Protein. Ben Margolis. Cold Spring Harb Perspect Biol. 2018 Mar;10(3):a027961. PMC5830892, F2

FERM-binding partners of Crumbs3. Through its FERM-binding domain (rectangle), Crumbs3 can connect to FERM domain-containing proteins. Crumbs3 can connect the apical membrane to the actin cytoskeleton and regulate the cell cortex via ezrin–radixin–moesin (ERM) proteins. Crumbs3 also binds Yurt family proteins, which negatively regulate Crumbs polarity signaling. Crumbs3 interacts with FERM domain proteins that regulate the Hippo/Yap pathway to control cell proliferation.

Automatic matches of the figure's words to Homo sapiens gene names (unchecked): ACTA1, ACTA2, ACTG1, ACTB, ACTC1, ACTG2, ETV5, YY1AP1
